Left side:
- GDP [GDP(3−)] (inside): CHEBI:58189; formula C10H12N5O11P2, charge -3; SMILES Nc1nc2c(ncn2[C@@H]2O[C@H](COP(=O)([O-])OP(=O)([O-])[O-])[C@@H](O)[C@H]2O)c(=O)[nH]1
Right side:
- GDP [GDP(3−)] (outside): CHEBI:58189; formula C10H12N5O11P2, charge -3; SMILES Nc1nc2c(ncn2[C@@H]2O[C@H](COP(=O)([O-])OP(=O)([O-])[O-])[C@@H](O)[C@H]2O)c(=O)[nH]1
Reaction SMILES (left to right): NC1=NC2=C(N=CN2[C@@H]2O[C@H](COP(=O)([O-])OP(=O)([O-])[O-])[C@@H](O)[C@H]2O)C(=O)N1>>NC1=NC2=C(N=CN2[C@@H]2O[C@H](COP(=O)([O-])OP(=O)([O-])[O-])[C@@H](O)[C@H]2O)C(=O)N1
Status: approved, transport across a membrane, chemically balanced.

Enzymes curated in Swiss-Prot (7 proteins, 7 organisms):
- Homo sapiens (Human): SLC22A7, Solute carrier family 22 member 7 (Q9Y694; experimental; PMID:18216183)
- Bos taurus (Bovine): SLC22A7, Solute carrier family 22 member 7 (A6QLW8; by similarity)
- Mus musculus (Mouse): Slc22a7, Solute carrier family 22 member 7 (Q91WU2; by similarity)
- Oryctolagus cuniculus (Rabbit): SLC22A7, Solute carrier family 22 member 7 (Q3YAW7; by similarity)
- Pongo abelii (Sumatran orangutan) (Pongo pygmaeus abelii): SLC22A7, Solute carrier family 22 member 7 (Q5R540; by similarity)
- Rattus norvegicus (Rat): Slc22a7, Solute carrier family 22 member 7 (Q5RLM2; by similarity)
- Sus scrofa (Pig): SLC22A7, Solute carrier family 22 member 7 (Q1RPP5; by similarity)

Literature: PMID:18216183

These participants make up RHEA:76219: GDP(in) = GDP(out)
